chorismate biosynthesis from 3-dehydroquinate

Organism: Escherichia coli K-12 MG1655
Source: EcoCyc 27.1

Reactions in order:
1. 3-dehydroquinate <=> H2O + 3-dehydroshikimate (EC 4.2.1.10; 3-DEHYDROQUINATE-DEHYDRATASE-RXN)
   enzyme: 3-dehydroquinate dehydratase, encoded by aroD (b1693); inhibited by 3-dehydroquinate, chloride (competitive), acetate (competitive), diethylpyrocarbonate, sodium tetrahydridoborate, succinate (competitive); Km 3-dehydroquinate 15 µM, 3-dehydroquinate 440 µM, 3-dehydroquinate 18 µM; evidence: experimental, PMID 3541912, 7021325, 2950851
2. H+ + NADPH + 3-dehydroshikimate => NADP+ + shikimate (EC 1.1.1.25; SHIKIMATE-5-DEHYDROGENASE-RXN)
   enzyme: shikimate dehydrogenase, encoded by aroE (b3281); inhibited by shikimate (mixed); Km shikimate 130 µM, NADP+ 58 µM, shikimate 102 µM, NADP+ 347 µM, 3-dehydroquinate 1200 µM, 3-dehydroshikimate 110 µM, NADP+ 56 µM, shikimate 65 µM; kcat shikimate 190 /s, NADP+ 186 /s, shikimate 8750 /s, shikimate 236.667 /s; evidence: experimental, PMID 3883995, 12637497, 21279669, 28633311. Note: The enzyme is often assayed in the reverse direction in vitro [PMID 3883995, 12637497]. It is also able to further dehydrogenate 3-dehydroshikimate to 3,5-dehydroshikimate, which spontaneously converts to gallic acid [PMID 21279669].  Partial purification of the enzyme from E. coli W was reported by [PMID 14367339].  Contrary to previous results, [PMID 28633311] showed a small amount of activity of the wild-type enzyme with NAD+.
3. shikimate + ATP => H+ + shikimate 3-phosphate + ADP (EC 2.7.1.71; SHIKIMATE-KINASE-RXN)
   enzyme: shikimate kinase, encoded by aroL (b0388); cofactors: Mg2+; Km ATP 160 µM, shikimate 200 µM; evidence: experimental, PMID 222728, 3001024, 3001025, 3026317, 3001029, 3037263
   enzyme: shikimate kinase, encoded by aroK (b3390); Km shikimate 400 µM, shikimate 5000 µM, shikimate 20000 µM; evidence: author statement, experimental, PMID 222728, 1309529, 3001029, 8682786, 22728194, 27558633, 3037263, 23526945. Note: In unpublished observations cited in [PMID 3001029], the Km for shikimate appeared to be >20 mM. With partially purified enzyme, the Km for shikimate was >5 mM [PMID 3037263].
4. shikimate 3-phosphate + phosphoenolpyruvate <=> 5-enolpyruvoyl-shikimate 3-phosphate + phosphate (EC 2.5.1.19; 2.5.1.19-RXN)
   enzyme: 3-phosphoshikimate 1-carboxyvinyltransferase, encoded by aroA (b0908); activated by phosphoenolpyruvate; inhibited by 5-enolpyruvoyl-shikimate 3-phosphate, pyridoxal 5'-phosphate, glyphosate (competitive), pyruvate, 3-bromopyruvate; Km phosphoenolpyruvate 60 µM, shikimate 3-phosphate 3.2 µM, shikimate 3-phosphate 18 µM, shikimate 3-phosphate 48 µM, shikimate 3-phosphate 110 µM, shikimate 3-phosphate 140 µM, phosphate 2500 µM, phosphate 4600 µM, phosphoenolpyruvate 21 µM, phosphoenolpyruvate 22.3 µM, phosphoenolpyruvate 25 µM, phosphoenolpyruvate 40 µM, phosphoenolpyruvate 45 µM, phosphoenolpyruvate 88 µM, phosphoenolpyruvate 100 µM, phosphoenolpyruvate 150 µM, phosphoenolpyruvate 160 µM, phosphoenolpyruvate 22500 µM, shikimate 3-phosphate 20 µM, shikimate 3-phosphate 135 µM, 5-enolpyruvoyl-shikimate 3-phosphate 11 µM, phosphate 2.5 µM, phosphoenolpyruvate 15 µM, shikimate 3-phosphate 3.5 µM; kcat shikimate 3-phosphate 56.6 /s, 5-enolpyruvoyl-shikimate 3-phosphate 1.2e-05 /s, phosphoenolpyruvate 4.5e-06 /s, phosphoenolpyruvate 4.9e-05 /s, phosphoenolpyruvate 8e-05 /s, phosphoenolpyruvate 14 /s, phosphoenolpyruvate 26.4 /s, phosphoenolpyruvate 32 /s, phosphoenolpyruvate 100 /s; evidence: experimental, PMID 6351837, 4942558, 3518706, 6229418, 3121621, 4289188
5. 5-enolpyruvoyl-shikimate 3-phosphate => phosphate + chorismate (EC 4.2.3.5; CHORISMATE-SYNTHASE-RXN)
   enzyme: chorismate synthase, encoded by aroC (b2329); cofactors: FMNH2; inhibited by (6R)-6-fluoro-5-enolpyruvoylshikimate 3-phosphate (competitive), (6S)-6-fluoro-5-enolpyruvoylshikimate 3-phosphate (competitive); Km 5-enolpyruvoyl-shikimate 3-phosphate 1.3 µM; evidence: experimental, PMID 8703965, 7978236, 10956653, 7559411, 2969724

Genes (6): aroD, aroE, aroL, aroK, aroA, aroC

Identifier: PWY-6163
Pathway class: Chorismate Biosynthesis
Part of: chorismate biosynthesis I
Linked pathways: 3-dehydroquinate -> 3-dehydroquinate biosynthesis I

Summary:
Background

In this pathway chorismate is synthesized from 3-dehydroquinate. The pathway is found in prokaryotes (both bacteria and archaea) and several eukaryotes, including ascomycete fungi, apicomplexans, plants and algae [PMID 16963634]. However, its starting point, 3-dehydroquinate, can be synthesized in different routes. In most microorganisms, including E. coli, it is synthesized from D-erythrose 4-phosphate (see 3-dehydroquinate biosynthesis I). 

Chorismate is an intermediate in the synthesis of the three aromatic amino acids: L-phenylalanine, L-tyrosine and L-tryptophan. These amino acids serve as substrates in other pathways for secondary metabolites such as alkaloids, flavonoids, lignin, coumarin, indole derivatives and other phenolic compounds [PMID 22296303]. 

Shikimate is an important intermediate in the chorismate biosynthetic pathway. It was first isolated from Japanese star anise. Shikimate is used for the production of some antiviral drugs used to halt the spread of the flu virus, but as a biosynthetic intermediate, it is usually not found in high concentrations in organisms. Shikimate can be easily harvested from the needles of several species of pine trees, and biosynthetic pathways in E. coli have been enhanced to obtain sufficient amounts of the metabolite for commercial use. 

About this Pathway

The first enzyme in this section of the pathway, EC 4.2.1.10, dehydrates 3-dehydroquinate to 3-dehydroshikimate, which is subsequently reduced to shikimate by EC 1.1.1.25. The next step, EC 2.7.1.71, is catalyzed by two isozymes in E. coli.

EC 2.5.1.19 catalyzes the penultimate step in chorismate biosynthesis. The synthase is activated by ammonium ions and exhibits allosteric behavior. Glyphosate acts as a competitive inhibitor with respect to phosphoenolpyruvate and as a partial uncompetitive inhibitor with respect to shikimate 3-phosphate [PMID 3111378, 7744055, 7589547].

The last enzyme of the pathway, EC 4.2.3.5, catalyzes the conversion of 5-enolpyruvoyl-shikimate 3-phosphate into chorismate, the key branch-point intermediate in aromatic biosynthesis.
